Text mining of the figure suggests these Homo sapiens genes: TG, AGT, SELE, MMP2, IL6, TF, BAX, CDK4, EGR1

Caption: Five genes are indicated in red on the AGE–RAGE signaling pathway map after PGQYD treatment (red)
Paper: Comparative transcriptomic analysis revealed novel potential therapeutic targets of traditional Chinese medicine (Pinggan-Qianyang decoction) on vascular remodeling in spontaneously hypertensive rats. Jiamei Yao, et al. Chin Med. 2021;16:21. PMC7877093, F11
Pathway figure: Five genes are indicated in red on the AGE–RAGE signaling pathway map after PGQYD treatment (red)
